A proposed working model of D14 in the SL signaling pathway
Strigolactone perception and deactivation by a hydrolase receptor DWARF14. Yoshiya Seto, et al. Nat Commun. 2019;10:191. PMC6331613, F5

A proposed working model of D14 in the SL signaling pathway. A bioactive SL molecule induces the protein conformational changes of D14, which triggers complex formation with the signaling partners. After the degradation of D53/SMXLs and transmission of the SL signal, D14 reconstructs the catalytic triad to hydrolytically decompose the bioactive SL
